Left side:
- 4-amino-L-phenylalanine [4-amino-L-phenylalanine zwitterion]: CHEBI:143072; formula C9H12N2O2, charge 0; SMILES Nc1ccc(C[C@H]([NH3+])C(=O)[O-])cc1
- S-adenosyl-L-methionine [S-adenosyl-L-methionine zwitterion]: CHEBI:59789; formula C15H23N6O5S, charge 1; SMILES C[S+](CC[C@H]([NH3+])C(=O)[O-])C[C@H]1O[C@@H](n2cnc3c(N)ncnc32)[C@H](O)[C@@H]1O
Right side:
- 4-methylamino-L-phenylalanine [4-methylamino-L-phenylalanine zwitterion]: CHEBI:176804; formula C10H14N2O2, charge 0; SMILES CNc1ccc(C[C@H]([NH3+])C(=O)[O-])cc1
- S-adenosyl-L-homocysteine [S-adenosyl-L-homocysteine zwitterion]: CHEBI:57856; formula C14H20N6O5S, charge 0; SMILES Nc1ncnc2c1ncn2[C@@H]1O[C@H](CSCC[C@H]([NH3+])C(=O)[O-])[C@@H](O)[C@H]1O
- H(+) [hydron]: CHEBI:15378; formula H, charge 1; SMILES [H+]
Reaction SMILES (left to right): NC1=CC=C(C[C@H]([NH3+])C(=O)[O-])C=C1.C[S+](CC[C@H]([NH3+])C(=O)[O-])C[C@H]1O[C@@H](N2C=NC3=C2N=CN=C3N)[C@H](O)[C@@H]1O>>CNC1=CC=C(C[C@H]([NH3+])C(=O)[O-])C=C1.NC1=NC=NC2=C1N=CN2[C@@H]1O[C@H](CSCC[C@H]([NH3+])C(=O)[O-])[C@@H](O)[C@H]1O.[H+]
Status: approved, chemically balanced.

Enzymes curated in Swiss-Prot (1 proteins, 1 organisms):
- Streptomyces pristinaespiralis: papM, 4-amino-L-phenylalanine/4-methylamino-L-phenylalanine methyltransferase (P72542; physiological direction left-to-right; experimental; PMID:9044253)

Literature: PMID:9044253

These participants make up RHEA:67960: 4-amino-L-phenylalanine + S-adenosyl-L-methionine = 4-methylamino-L-phenylalanine + S-adenosyl-L-homocysteine + H(+)
